Organism: Salmonella agona (strain SL483)

Member: 8-amino-7-oxononanoate synthase, gene bioF (SeAg_B0831), UniProt B5F073, EC 2.3.1.47
  6-carboxyhexanoyl-[ACP] + L-alanine + H(+) = (8S)-8-amino-7-oxononanoate + holo-[ACP] + CO2 [RHEA:42288]
  Cofactors: pyridoxal 5'-phosphate
  Evidence for the pathway: by sequence model
Member: Pimeloyl-[acyl-carrier protein] methyl ester esterase, gene bioH (SeAg_B3711), UniProt B5F8M6, EC 3.1.1.85
  6-carboxyhexanoyl-[ACP] methyl ester + H2O = 6-carboxyhexanoyl-[ACP] + methanol + H(+) [RHEA:42700]
  Location: Cytoplasm
  Evidence for the pathway: by sequence model

Sub-pathway: biotin from 7,8-diaminononanoate
Step 2 of 2: Biotin synthase, gene bioB (SeAg_B0830), UniProt B5F072, EC 2.8.1.6
  (4R,5S)-dethiobiotin + (sulfur carrier)-SH + 2 reduced [2Fe-2S]-[ferredoxin] + 2 S-adenosyl-L-methionine = (sulfur carrier)-H + biotin + 2 5'-deoxyadenosine + 2 L-methionine + 2 oxidized [2Fe-2S]-[ferredoxin] [RHEA:22060]
  Cofactors: [4Fe-4S] cluster, [2Fe-2S] cluster
  Evidence for the pathway: by sequence model

Pathway: biotin biosynthesis (cofactor biosynthesis) in Salmonella agona (strain SL483).
